Reaction: L-histidine (MNXM1107769) + L-threonine (MNXM142) + L-arginine (MNXM739527) = H(+) (MNXM1) + Arg-His-Thr (MNXM744628) + 2 H2O (WATER)
Mass and charge balanced.
Compounds:
- L-histidine (MNXM1107769; chebi:57595), C6H9N3O2, charge 0, SMILES [NH3+][C@@H](CC1=CNC=N1)C(=O)[O-]
- L-threonine (MNXM142; chebi:57926), C4H9NO3, charge 0, SMILES C[C@@H](O)[C@H]([NH3+])C(=O)[O-]
- L-arginine (MNXM739527; chebi:32682), C6H15N4O2, charge 1, SMILES NC(=[NH2+])NCCC[C@H]([NH3+])C(=O)[O-]
- H(+) (MNXM1; mnx:PROTON), H, charge 1, SMILES [H+]
- Arg-His-Thr (MNXM744628; chebi:159033), C16H28N8O5, charge 0, SMILES C[C@@H](O)[C@H](NC(=O)[C@H](CC1=CN=CN1)NC(=O)[C@@H](N)CCCN=C(N)N)C(=O)O
- H2O (WATER; mnx:WATER), H2O, charge 0, SMILES [H]O[H]

The same reaction in each source database:
- BiGG: L-Arginine + L-Histidine + L-Threonine = 2 H2O H2O + Arginyl-Histidyl-Threonine
- VMH: 2 Water + Arginyl-Histidyl-Threonine => L-threonine + L-arginine + L-histidine

Names: Metabolism (Formation/Degradation) of ArgHisThr

Source identifiers: BiGG ARGHISTHRr, VMH ARGHISTHRr
MetaNetX MNXR154728
